Organism: Streptococcus agalactiae serotype V (strain ATCC BAA-611 / 2603 V/R)

Member: Formate--tetrahydrofolate ligase, gene fhs (SAG1055), UniProt Q8DZP5, EC 6.3.4.3
  (6S)-5,6,7,8-tetrahydrofolate + formate + ATP = (6R)-10-formyltetrahydrofolate + ADP + phosphate [RHEA:20221]
  Evidence for the pathway: by sequence model
Member: Bifunctional protein FolD, gene folD (SAG0494), UniProt Q8E168, EC 1.5.1.5, 3.5.4.9
  (6R)-5,10-methylene-5,6,7,8-tetrahydrofolate + NADP(+) = (6R)-5,10-methenyltetrahydrofolate + NADPH [RHEA:22812]
  (6R)-5,10-methenyltetrahydrofolate + H2O = (6R)-10-formyltetrahydrofolate + H(+) [RHEA:23700]
  Function: Catalyzes the oxidation of 5,10-methylenetetrahydrofolate to 5,10-methenyltetrahydrofolate and then the hydrolysis of 5,10-methenyltetrahydrofolate to 10-formyltetrahydrofolate.
  Evidence for the pathway: by sequence model
Member: Serine hydroxymethyltransferase, gene glyA (SAG1074), UniProt Q8DZM7, EC 2.1.2.1
  (6R)-5,10-methylene-5,6,7,8-tetrahydrofolate + glycine + H2O = (6S)-5,6,7,8-tetrahydrofolate + L-serine [RHEA:15481]
  Cofactors: pyridoxal 5'-phosphate
  Location: Cytoplasm
  Evidence for the pathway: by sequence model

Pathway: tetrahydrofolate interconversion (one-carbon metabolism) in Streptococcus agalactiae serotype V (strain ATCC BAA-611 / 2603 V/R).
